# GRAS_TRANSCRIPTION_FACTOR_FAMILY

Organism: Arabidopsis thaliana
Source: PlantGSEA

GRAS Transcription Factor Family

Genes (32):
AT1G07520, AT1G63100, AT2G29060, AT2G37650, AT3G13840, AT3G46600, AT3G49950, AT3G50650, AT4G06250, AT5G41920, AT5G59450, AT5G66770, GAI, HAM1, HAM2, HAM3, HAM4, LAS, PAT1, RGA1, RGL1, RGL2, RGL3, SCL1, SCL13,
SCL14, SCL21, SCL3, SCL5, SCL8, SCR, SHR

Collection: other
